Caption: Schematic diagram illustrating the molecular mechanism of PACS‐2 in regulating IVD homeostasis and the strategy of retarding IDD based on NPSC transplantation. During the process of IDD, MAM integrity is significantly impaired, accompanied by decreased PACS‐2 expression and increased apoptosis levels. Mechanistically, PACS‐2 suppresses the nuclear translocation of SP1, thereby downregulating the expression of its downstream target LRRK2. This reduces LRRK2‐mediated ubiquitination and degradation of Mfn2 through the JNK pathway, preserving MAM integrity and promoting NPSC survival. In vivo, transplantation of Pacs‐2–overexpressing NPSCs improved cell survival and enhanced IVD repair in a rat model
Paper: PACS‐2 Mitigates NPSC Apoptosis and Intervertebral Disc Degeneration by Preserving MAM Integrity via the SP1/LRRK2/Mfn2 Axis. Liang Kang, et al. Adv Sci (Weinh). 2026 Jan;13(4). PMC12822392, F8
Pathway figure: Schematic diagram illustrating the molecular mechanism of PACS‐2 in regulating IVD homeostasis and the strategy of retarding IDD based on NPSC transplantation
